RNA-Containing-Cytidine-Adenosine (cpd37044) in ModelSEED biochemistry

formula C19H23N8O17P3R2, charge -2; SMILES *OP(=O)([O-])OC[C@H]1O[C@@H](n2ccc(N)nc2=O)[C@H](O)[C@@H]1OP(=O)([O-])OC[C@H]1O[C@@H](n2cnc3c(N)ncnc32)[C@H](O)[C@@H]1OP(=O)(O)O*

Synonyms: an [RNA] containing cytidine-adenosine pair

MetaCyc RNA-Containing-Cytidine-Adenosine

Consumed in:
- RNA-Containing-Cytidine-Adenosine <=> H+ + 5prime-Hydroxy-Adenosine-3prime-RNA + RNA-3-Cytidine-23-Cyclophosphate (rxn41926)
- H2O + RNA-Containing-Cytidine-Adenosine <=> 2 H+ + 5prime-Hydroxy-Adenosine-3prime-RNA + RNA-3prime-Cytidine-3prime-P (rxn47749)